Combination strategies to optimize the efficacy of chimeric antigen receptor T cell therapy in haematological malignancies
Combination strategies to optimize the efficacy of chimeric antigen receptor T cell therapy in haematological malignancies. Xinyi Xiao, et al. Front Immunol. 2022;13:954235. PMC9460961, F2

Mechanisms of combination strategies with CAR T cell therapy. The combined agents mainly focus on three aspects to optimize antitumor effects, including tumour cells, CAR T cells and the TME. For CAR T cells, attention is given to targeting different pathways to prevent terminal differentiation and exhaustion. In addition, inhibition of the Fas pathway prevents AICD, the other mechanism to prolong CAR T cell survival. For tumour cells, combined therapies are expected to both directly inhibit tumour survival and boost the cytotoxicity of CAR T cells by sensitizing tumours to apoptotic signalling or upregulating antigen expression. Components of the inhibitory microenvironment are also emerging as promising targets to enhance the effectiveness of CAR T cell therapy. BCR, B cell receptor; sBCMA, soluble B cell maturation antigen; mAb, monoclonal antibody; BiTE, bispecific T cell engager; TCR, T cell receptor; ROS, reactive oxygen species.

Candidate Homo sapiens genes, from OCR of the figure and alias matching: CD86, CD80, PVR, TIGIT, BCR, BTK, ITK, SCFV, CD28, CD3G, MTOR, TAM
